Relations of Homo sapiens LINC02192 in Comparative Toxicogenomics Database, through Pathway Commons

LINC02192 is affected by aflatoxin B1 [PMID 30157460].